IDE (insulin-degrading enzyme)
Signalling relations curated in SPIKE. Organism: Homo sapiens.

- Interacts with: AR (IP) [PMID 16713569]